Regulog: IolR - Thermoanaerobacterales
Species: Thermoanaerobacterales
Database: RegPrecise 3
Biological process: Inositol utilization
Regulator family: LacI
Regulator type: Transcription factor
Regulation mode: repressor
Genomes: Thermoanaerobacter ethanolicus X514 (7 genes); Thermoanaerobacter italicus Ab9 (6 genes); Thermoanaerobacter tengcongensis MB4 (7 genes); Caldicellulosiruptor saccharolyticus DSM 8903 (2 genes); Anaerocellum thermophilum DSM 6725 (2 genes)
Most common sites: CTATGGGAGTGCTTAAATAC, TTATGTAATCTGTTACACAG, TTATGTAATCTGTTACATAG, CGTTGTAATTGATTACACTA, TTATGTAATCAATTACACTA, CATTGTAATTGATTACACTA

Regulated gene orthologs, most conserved first:
- iolI (Inosose isomerase (EC 5.3.99.-)): 5 of 5 genomes (Teth514_1076, Thit_1749, TTE1948, Csac_1173, Athe_0345)
- iolR (Predicted inositol utilization transcriptional regulator IolR, LacI family): 3 of 5 genomes (Teth514_1072, Thit_1753, TTE1952)
- iolG2 (Myo-inositol 2-dehydrogenase 1 (EC 1.1.1.18)): 3 of 5 genomes (Teth514_1073, Thit_1752, TTE1951)
- iolG1 (Myo-inositol 2-dehydrogenase (EC 1.1.1.18)): 3 of 5 genomes (Teth514_1074, Thit_1751, TTE1950)
- iolE (Inosose dehydratase (EC 4.2.1.44)): 3 of 5 genomes (Teth514_1075, Thit_1750, TTE1949)
- gyaR (Putative glyoxylate reductase (EC 1.1.1.26)): 3 of 5 genomes (Teth514_1078, Thit_1748, TTE1946)
- iolT (Putative myo-inositol transporter): 2 of 5 genomes (Teth514_1077, TTE1947)
- iolG3 (Myo-inositol 2-dehydrogenase (EC 1.1.1.18)): 2 of 5 genomes (Csac_1172, Athe_0344)
